# C1a-C1x:*-O2x:C1y-C1z; C1y-C1z:*-O2x:C1a+C1x+C5x-C1x+C1x+C5x
KEGG reaction class RC01524 (atom-type changes at the reaction centre, the different atoms and the matched atoms)

Substrate-product pairs
8,8a-Deoxyoleandolide / Oleandolide

Reactions
8,8a-Deoxyoleandolide + 2 NADPH + 2 H+ + 2 Oxygen <=> Oleandolide + 2 NADP+ + 3 H2O (R06454)

Pathways
Biosynthesis of 12-, 14- and 16-membered macrolides (rn00522)
Metabolic pathways (rn01100)
Biosynthesis of secondary metabolites (rn01110)

Orthologs
cytochrome P450 monooxygenase OleP (K16008)
